3-(4-deoxy-beta-D-gluc-4-enosyluronic acid)-N-acetyl-D-glucosamine (Homo sapiens): relations recorded in Recon X
Pathway Commons derived these pairs by rule from the database's reactions. Any PMIDs belong to those reactions, and may not test the pair.

3-(4-deoxy-beta-D-gluc-4-enosyluronic acid)-N-acetyl-D-glucosamine is used to produce D-glucuronate [PMID 3468507, 3924735, 3987656]; aldehydo-N-acetyl-D-glucosamine [PMID 3468507, 3924735, 3987656].